Kinetic measurements of one enzymatic reaction
Homo sapiens: long-chain-aldehyde dehydrogenase (EC 1.2.1.48). Source: Human liver fatty aldehyde dehydrogenase: microsomal localization, purification, and biochemical characterization (PMID 9133646).
  - forward direction; tissue liver; pH 9.8, 37 °C; concentration(unknown compound) 0.005 mg/ml, concentration(NAD+) 0.0015 M, Vmax 0.0006667 mol s^-1 g^-1, Vmax/Km(16-Hexadecanal) 21.67 l g^-1 s^-1, Km(16-Hexadecanal) 3.2e-05 M
Rattus norvegicus: aldehyde dehydrogenase (NAD+) (EC 1.2.1.3), Aldh9a1 (Q9JLJ3). Source: Molecular and biochemical characterization of rat gamma-trimethylaminobutyraldehyde dehydrogenase and evidence for the involvement of human aldehyde dehydrogenase 9 in carnitine biosynthesis (PMID 10702312).
  - forward direction; tissue liver; rate law Michaelis-Menten; pH 9, 37 °C; concentration(NAD+) 0.0005 M, Km(16-Hexadecanal) 8.8e-06 M
Rattus norvegicus: aldehyde dehydrogenase [NAD(P)+] (EC 1.2.1.5).
  - forward direction; rate law Michaelis-Menten; pH 9.6, 25 °C; Km(16-Hexadecanal) 0.000174 M, concentration(NAD+) 0.001 M, Vmax 4.067e-06 mol s^-1 g^-1

Reaction: NAD+ + H2O + 16-Hexadecanal <-> NADH + H+ + Palmitate (SABIO-RK)